Category: Eosinophils
Organism: Homo sapiens
Source: UniProt tissue, tissue

Members (22):
1. ADGRE1, ADGRG5, ALOX15, ARHGEF18, CCR3, CD69, COLCA1, DAPK2, FCER1A, FCGR2B, HCAR2, HRH4, IRAK3, LILRA2, LTC4S, MYDGF, NLRP12, OXER1, PADI4, PTGDR2, SIGLEC8, VSTM1